Candidate Homo sapiens genes, from OCR of the figure and alias matching: ECT, AR, CLOCK

Caption: Photic- and non-photic-responsive MAPK signaling pathways in the brain. In photic circadian clock entrainment, the neurotransmitters glutamate and PACAP are released onto SCN neurons via the eye and RHT. The activation of NMDA and Pac1 receptors in turn results in the activation of Ras and heterotrimeric G proteins, which successively activate ERK and CREB. Non-photic stimulation by SD, ECT, or DBS leads to the activation of adenosine A1 receptors, which leads to the activation of ERK and CREB. Phosphorylated CREB is translocated to the nucleus and activates the transcription of immediate-early genes, including Per1. SD, sleep deprivation; ECT, electroconvulsive therapy; DBS, deep brain stimulation; P, phosphorylation; ER, endoplasmic reticulum; TSS, transcription start site.
Paper: Regulation of Circadian Genes by the MAPK Pathway: Implications for Rapid Antidepressant Action. Xin-Ling Wang, et al. Neurosci Bull. 2020 Jan;36(1):66-76. PMC6940409, F2
Pathway figure: Photic- and non-photic-responsive MAPK signaling pathways in the brain
